Relations of Homo sapiens STK17B in Comparative Toxicogenomics Database, through Pathway Commons
Gene-to-gene relations here were derived automatically, often by joining two papers through a shared chemical. They need not mean that one gene acts on the other.

STK17B has its expression controlled by INS [PMID 28628672].
STK17B is affected by 17beta-hydroxy-5alpha-androstan-3-one [PMID 29458080, 29581250]; 2,3,7,8-tetrachlorodibenzodioxine [PMID 20106945, 21215274, 33387578]; 3-isobutyl-1-methyl-7H-xanthine [PMID 28628672]; 5-aza-2'-deoxycytidine [PMID 17064661]; 8-Br-cAMP [PMID 22079614]; Arsenic [PMID 18414638, 25304211]; Arsenic Trioxide [PMID 15894607]; Copper [PMID 20971185]; Delta(9)-tetrahydrocannabinol [PMID 32103029]; L-ascorbic acid [PMID 17639512]; Lactic Acid [PMID 30851411]; N(alpha)-methyl-L-tryptophan [PMID 31054353]; Resveratrol [PMID 15767336]; S-(1,2-dichlorovinyl)-L-cysteine [PMID 35811015]; aflatoxin B1 [PMID 30157460]; aflatoxin M1 [PMID 30928695]; all-trans-retinoic acid [PMID 15894607]; benzo[a]pyrene [PMID 27901495]; benzo[a]pyrene diol epoxide I [PMID 20382639]; benzo[e]pyrene [PMID 30157460]; bisphenol F [PMID 28628672]; butanal [PMID 26079696]; caffeine [PMID 35688186]; calcitriol [PMID 21592394]; cisplatin [PMID 27392435].
STK17B is affected by copper(II) sulfate [PMID 19549813]; depsipeptide [PMID 17064661]; dexamethasone [PMID 25047013, 28628672]; formaldehyde [PMID 20655997]; fulvestrant [PMID 31601247]; indometacin [PMID 28628672]; leflunomide [PMID 28988120]; methapyrilene [PMID 30157460]; methylmercury chloride [PMID 28001369]; nickel atom [PMID 24768652, 25583101]; paracetamol [PMID 22230336, 33387578]; quercetin [PMID 17639512]; resorcinol [PMID 22623647]; sulindac sulfide [PMID 16184548]; sunitinib [PMID 31533062]; testosterone [PMID 21592394]; trichostatin A [PMID 28542535]; urethane [PMID 28818685]; valproic acid [PMID 24935251]; vorinostat [PMID 27188386].